S 1 (combination)
organism not stated, Comparative Toxicogenomics Database, MeSH C079198

S 1 (combination) results in decreased activity of:
- DPYD (PMID 17940834)

S 1 (combination) results in decreased activity of protein:
- DPYD (PMID 16369751)
